MNXR121042: alkene monooxygenase

Reaction: NADH (MNXM10) + H(+) (MNXM1) + but-1-ene (MNXM44940) + O2 (MNXM735438) = 1,2-Epoxybutane (MNXM32194) + NAD(+) (MNXM8) + H2O (WATER)
Mass and charge balanced.
EC numbers: 1.14.13.69 (alkene monooxygenase)

The same reaction in each source database:
- MetaCyc RXN-17623: but-1-ene + dioxygen + NADH + H+ => 1,2-epoxybutane + H2O + NAD+
- ModelSEED rxn46316: NADH + O2 + H+ + 1-butene = H2O + NAD + 1,2-Epoxybutane
